IKK-NF-kappaB cascade ( B cell receptor signaling )

Organism: Homo sapiens
Source: INOH (Pathway Commons 12) MI0019232; GO: canonical NF-kappaB signal transduction (GO:0007249)

References, PMID: 17098202, 11973130, 15219998

Steps in order:

(1) Phosphorylation
IkB → IkB_pS {phosphorylated}
Location: cytosol
Enzyme or catalyst: IKK complex {form 3} [extrinsic component of cytoplasmic side of plasma membrane], I-kappaB phosphorylation
Where:
  IkB: any of NFKBIA, NFKBIB, NFKBIE
  IkB_pS: any of NFKBIA, NFKBIB, NFKBIE
  IKK complex {form 3} = complex of IKK-beta_p {phosphorylated at 181, phosphorylated at 177}, IKK-alpha, IKK-gamma/NEMO_Ub {ubiquitinated at 399}
  IKK-beta_p: any of IKBKB
  IKK-alpha: any of CHUK
  IKK-gamma/NEMO_Ub: any of IKBKG
References, PMID: 17098202, 11973130, 15219998
Follows, from another pathway: IKK activation signaling (through PKC beta and CARMA1:BCL10:MALT1) ( B cell receptor signaling )
Followed by: step 2

(2) Ubiquitination reaction
IkB_pS {phosphorylated} → IkB_pS_ub {ubiquitinated, phosphorylated}
Location: cytosol
Where:
  IkB_pS_ub: any of NFKBIA, NFKBIB, NFKBIE
References, PMID: 17098202, 15219998, 11973130
Followed by: step 3

(3) Proteasome degradation
IkB:NFkB {form 1} → NFkB {form 2}
Location: cytosol
Enzyme or catalyst: 26S proteasome
Where:
  IkB:NFkB {form 1} = complex of IkB_pS_ub {ubiquitinated, phosphorylated}, NFkB {form 2}
  NFkB {form 2} = complex of RelA, p50
  RelA: any of RELA
  p50: any of NFKB1
References, PMID: 15219998, 17098202, 11973130
Followed by: step 4

(4) Translocation
NFkB {form 2} [cytosol] → NFkB {form 2} [nucleus]
References, PMID: 17098202, 15219998, 11973130

Participating genes (8): CHUK, IKBKB, IKBKG, NFKB1, NFKBIA, NFKBIB, NFKBIE, RELA